Disease: Pierpont syndrome
KEGG disease H02334
Category: Congenital malformation

Pierpont syndrome is a rare disorder characterized by developmental delay, characteristic facial gestalt, hearing loss, and abnormal fat distribution in the distal limbs. Mutations in TBL1XR1 have been described recently in patients with this disease.

## Genes
* TBL1XR1 (TBL1X/Y related 1)

## Classification
* Human diseases in ICD-11 classification > 20 Developmental anomalies > Multiple developmental anomalies or syndromes > LD2F  Syndromes with multiple structural anomalies, without predominant body system involvement

## Cross-references
* ICD-11: LD2F.1Y
* MeSH: C566559
* OMIM: 602342

## References
* Heinen CA et al. A specific mutation in TBL1XR1 causes Pierpont syndrome. J Med Genet 53:330-7 (2016) doi:10.1136/jmedgenet-2015-103233
* Kahlert AK et al. Pierpont syndrome: report of a new patient. Clin Dysmorphol 26:205-208 (2017) doi:10.1097/MCD.0000000000000184
